MNXR199542: reaction in the MetaNetX namespace

Reaction: 4-carbamoyl-2-[(E)-[(3S,4R,5R)-3,4,5,6-tetrahydroxy-2-oxohexylidene]amino]butanoate (MNXM1559593) + H(+) (MNXM1) + H2O (WATER) = L-glutamine (MNXM37) + D-glucosone (MNXM7244)
Mass and charge balanced.
Compounds:
- 4-carbamoyl-2-[(E)-[(3S,4R,5R)-3,4,5,6-tetrahydroxy-2-oxohexylidene]amino]butanoate (MNXM1559593; metacycM:CPD-25249), C11H17N2O8, charge -1, SMILES NC(=O)CCC(/N=C/C(=O)[C@@H](O)[C@H](O)[C@H](O)CO)C(=O)[O-]
- H(+) (MNXM1; mnx:PROTON), H, charge 1, SMILES [H+]
- H2O (WATER; mnx:WATER), H2O, charge 0, SMILES [H]O[H]
- L-glutamine (MNXM37; chebi:58359), C5H10N2O3, charge 0, SMILES NC(=O)CC[C@H]([NH3+])C(=O)[O-]
- D-glucosone (MNXM7244; chebi:52417), C6H10O6, charge 0, SMILES O=CC(=O)[C@@H](O)[C@H](O)[C@H](O)CO

The same reaction in each source database:
- MetaCyc RXN-22792: 4-carbamoyl-2-[(E)-[(3S,4R,5R)-3,4,5,6-tetrahydroxy-2-oxohexylidene]amino]butanoate + H2O + H+ => D-glucosone + L-glutamine
